pyrroloquinoline-quinone synthase
EC 1.3.3.11
Class: Oxidoreductases > Acting on the CH-CH group of donors > With oxygen as acceptor
Systematic name: 6-(2-amino-2-carboxyethyl)-7,8-dioxo-1,2,3,4,7,8-hexahydroquinoline-2,4-dicarboxylate:oxygen oxidoreductase (cyclizing)
Also called: PqqC; 6-(2-amino-2-carboxyethyl)-7,8-dioxo-1,2,3,4,5,6,7,8-octahydroquinoline-2,4-dicarboxylate:oxygen oxidoreductase (cyclizing) [incorrect]

Reaction:
6-(2-amino-2-carboxyethyl)-7,8-dioxo-1,2,3,4,7,8-hexahydroquinoline-2,4-dicarboxylate + 3 O2 = 4,5-dioxo-4,5-dihydro-1H-pyrrolo[2,3-f]quinoline-2,7,9-tricarboxylate + 2 H2O2 + 2 H2O

Reactions in KEGG:
6-(2-Amino-2-carboxyethyl)-7,8-dioxo-1,2,3,4,7,8-hexahydroquinoline-2,4-dicarboxylate + 3 Oxygen <=> PQQ + 2 Hydrogen peroxide + 2 H2O (R07353)

Substrates:
6-(2-amino-2-carboxyethyl)-7,8-dioxo-1,2,3,4,7,8-hexahydroquinoline-2,4-dicarboxylate; O2

Products:
4,5-dioxo-4,5-dihydro-1H-pyrrolo[2,3-f]quinoline-2,7,9-tricarboxylate; H2O2; H2O

Comment:
So far only a single turnover of the enzyme has been observed, and the pyrroloquinoline quinone remains bound to it. It is not yet known what releases the product in the bacterium.

Orthologs:
pyrroloquinoline-quinone synthase (pqqC, K06137)

History:
EC 1.3.3.11 created 2005

References:
Magnusson OT et al. The structure of a biosynthetic intermediate of pyrroloquinoline quinone (PQQ) and elucidation of the final step of PQQ biosynthesis. J Am Chem Soc 126:5342-3 (2004) PMID:15113189
Magnusson OT et al. Quinone biogenesis: Structure and mechanism of PqqC, the final catalyst in the production of pyrroloquinoline quinone. Proc Natl Acad Sci U S A 101:7913-8 (2004) PMID:15148379
Toyama H et al. Sequence analysis of pqq genes required for biosynthesis of pyrroloquinoline quinone in Methylobacterium extorquens AM1 and the purification of a biosynthetic intermediate. Microbiology 143 ( Pt 2):595-602 (1997) PMID:9043136
Yasunaga K. [Concept of thrombocytopathy and problems involved in its diagnosis (author's transl)] Nippon Ketsueki Gakkai Zasshi 38:734-40 (1975) PMID:1243798
Schwarzenbacher R et al. Crystal structure of PqqC from Klebsiella pneumoniae at 2.1 A resolution. Proteins 56:401-3 (2004) PMID:15211525
